Pitx1: innate immunity interactions
Curated in InnateDB. Organism: Mus musculus.

- Pitx1 interacts with Fshb (physical association; Fshb dna). affinity chromatography technology, gonadotrophic cell, PMID 18339718; chromatin immunoprecipitation assay, gonadotrophic cell, PMID 18339718
- Pitx1 interacts with Irf3 (physical association). anti bait coimmunoprecipitation, fibroblast, connective tissue, PMID 12242290
- Pitx1 physically associates with Pitx1 (physical association). anti tag coimmunoprecipitation, epithelial cell, ovary cell line, PMID 18339718
- SMAD3 interacts with Pitx1 (physical association). anti tag coimmunoprecipitation, epithelial cell, ovary cell line, PMID 18339718